A biochemical reaction

Equation:
Copalyl diphosphate <=> Levopimaradiene + Diphosphate

Compounds:
- Diphosphate (C00013, H4P2O7)
- Levopimaradiene (C11879, C20H32)
- Copalyl diphosphate (C11901, C20H36O7P2)

Substrate-product pairs:
- Levopimaradiene / Copalyl diphosphate (RC01496)

Pathways:
- Diterpenoid biosynthesis (map00904)
- Biosynthesis of secondary metabolites (map01110)

Name of this reaction: (+)-copalyl-diphosphate diphosphate-lyase [abieta-8(14),12-diene-forming]
KEGG reaction R06302

Enzymes:
- levopimaradiene synthase (EC 4.2.3.32)

Orthologs:
- levopimaradiene/copalyl diphosphate synthase (TPS-LAS, LPS, K14041)
- levopimaradiene/neoabietadiene/copalyl diphosphate synthase (LPS, K19571)

Cross-references:
- RHEA: 25551
